tRF-Leu-CAG, ts-101, ts-46, and ts-47 are involved in drug resistance of lung cancer cells
Mechanisms of tRNA-derived fragments and tRNA halves in cancer treatment resistance. Yue Zhang, et al. Biomark Res. 2020;8:52. PMC7559774, F3

tRF-Leu-CAG, ts-101, ts-46, and ts-47 are involved in drug resistance of lung cancer cells. Knockdown of tRF-Leu-CAG downregulates AURKA. AURKA overexpression induces gefitinib resistance by downregulating p53. The AURKA/NF-ĸB pathway is related to radio-resistance. ts-46 is associated with excessive activation of ILK, integrin, and mTOR signaling. Both ts-46 and ts-101 are correlated with the inhibition of PTEN signaling. RNA silencing of ILK enhances cisplatin sensitivity by regulating p-GSK3β, p-AKT, AP-1, β-catenin, cyclin D1, and MMP-9. Integrin activates Akt, which determines resistance to cisplatin. Integrin mediates EGFR-TKIs resistance through EMT, the KRAS-RalB-NF-κB pathway, and the Src/Akt pathway. Integrin/Src/Akt in NSCLC cells confers resistance to cixutumumab. PI3K/AKT/mTOR signaling promotes chemoresistance. ts-46 and ts-47 can affect the p53 pathway, which mediates cisplatin resistance in NSCLC

Candidate Homo sapiens genes, from OCR of the figure and alias matching: PTEN, AURKA, ILK, KRAS, SRC, GSK3B, CCND1, RALB, MTOR
